A KEGG ortholog group

Pathways:
* ABC transporters (map02010)

Functional classification:
* KEGG Orthology (KO) > Brite Hierarchies > Protein families: signaling and cellular processes > Transporters
* KEGG Orthology (KO) > Brite Hierarchies > Protein families: signaling and cellular processes > Antimicrobial resistance genes
* Transporters > ABC transporters, eukaryotic type > ABCB (MDR/TAP) subfamily > ABCB-BAC subgroup
* Antimicrobial resistance genes > Gene variants > Tetracycline resistance genes > Transporters

This ortholog is ATP-binding cassette, subfamily B, tetracycline resistant protein.
KEGG ortholog K18216
Symbol: steA, tetA46

Cross-references:
* COG: COG1132
* TC: 3.A.1

References:
* Warburton PJ et al. TetAB46, a predicted heterodimeric ABC transporter conferring tetracycline resistance in Streptococcus australis isolated from the oral cavity. J Antimicrob Chemother 68:17-22 (2013) doi:10.1093/jac/dks351
